3-oxo-L-alanyl-[sulfatase] (cpd42402) in ModelSEED biochemistry

Formed in:
- S-Adenosyl-L-methionine + L-seryl-[sulfatase] <=> L-Methionine + H+ + 5'-Deoxyadenosine + 3-oxo-L-alanyl-[sulfatase] (rxn49155)
- O2 + 2 Thiol + L-cysteinyl-[sulfatase] <=> H2O + H+ + H2S + an organic disulfide + 3-oxo-L-alanyl-[sulfatase] (rxn53087)
- H2O + S-Adenosyl-L-methionine + L-cysteinyl-[sulfatase] <=> L-Methionine + 2 H+ + H2S + 5'-Deoxyadenosine + 3-oxo-L-alanyl-[sulfatase] (rxn55088)